YIP1 (SGD:S000003404)
Organism: Saccharomyces cerevisiae S288C
Type: Gene Ontology causal activity model

Annotated activities:
- YIP1 acts in vesicle-mediated transport [mutant phenotype: PMID 9724632]
- YIP1 has no recorded molecular function [no data found: GO_REF:0000015]
- YIP1 acts in vesicle fusion with Golgi apparatus [mutant phenotype: PMID 12657649]
- YIP1 acts in endoplasmic reticulum to Golgi vesicle-mediated transport [mutant phenotype: PMID 15659647]
Other statements:
- YIP1 (located in COPII-coated ER to Golgi transport vesicle) [physical interaction: PMID 15659647]
- YIP1 (located in Golgi membrane) [direct assay: PMID 9724632]
- YIP1 (located in endoplasmic reticulum membrane) [direct assay: PMID 14557247]
- YIP1 (located in endoplasmic reticulum) [high throughput direct assay: PMID 26928762]